mannitol degradation II

Organism: Homo sapiens
Source: HumanCyc (gene list; steps from MetaCyc)

Identifier: PWY-3861
Pathway class: mannitol degradation; Sugar Degradation
Linked pathways: β-D-fructofuranose 6-phosphate -> glycolysis II (from fructose 6-phosphate)
Expected taxonomic range: Tracheophyta
Expected taxonomic range: Tracheophyta
References: PMID 1416989, 11725947

Summary (from the reference record of this pathway):
Of the ten existing hexitols (allitol, D-altritol, L-altritol, D-sorbitol, L-sorbitol, D-mannitol, L-mannitol, D-Iditol, L-iditol and galactitol) only three occur naturally - D-mannitol, D-sorbitol (also known as D-glucitol), and galactitol (owing to symmetry, D- and L-galactitol are identical). D-mannitol is the most abundant polyol in nature, and is found in bacteria, fungi, algae, lichens and vascular plants.

Many higher plants are known to contain mannitol. In several plant species (including Apium graveolens (celery), Ligustrum vulgare L. (privet), Fraxinus Americana L. (white ash), and Syringa vulgaris L. (lilac)mannitol is a major photoassimilate that is translocated through the phloem and stored in various sink tissues. Mannitol is thought to serve as a C storage compound or for storage of reducing power due to its capacity to be oxidized to its respective aldose or ketose sugar in a process that generates NADH [PMID 1416989], thus giving a higher net ATP yield than the catabolism of an equal amount of sucrose [Pharr95].

In vascular plants, mannitol is oxidized directly to mannose by the catalytic activity of NAD-dependent mannitol dehydrogenase (MTD; to date, the best characterized enzyme of the pathway [PMID 11725947]), a 1-oxidoreductase. This enzyme differs from microbial mannitol dehydrogenases which are 2-oxidoreductases converting mannitol or mannitol-1-phosphate to fructose or fructose-6-phosphate, respectively. MTD catalyzes the first committed step of translocated mannitol to the central metabolism.

Reaction steps:
1. NAD+ + D-mannitol => aldehydo-D-mannose + H+ + NADH (EC 1.1.1.255; 1.1.1.255-RXN)
2. aldehydo-D-mannose <=> D-mannopyranose (RXN-14500; spontaneous)
3. D-mannopyranose + ATP => D-mannopyranose 6-phosphate + ADP + H+ (EC 2.7.1.7; MANNKIN-RXN)
4. α-D-mannose-6-phosphate <=> D-fructose 6-phosphate (EC 5.3.1.8; MANNPISOM-RXN)
   enzyme: Mannose-6-phosphate isomerase, encoded by MPI

Genes (3): MPI, AKR1B1, HK1
